Reaction catalysed:
- 3-methyl-L-tyrosine + H2O2 = 5-hydroxy-3-methyl-L-tyrosine + H2O
Rhea reactions: 3-methyl-L-tyrosine + H2O2 = 5-hydroxy-3-methyl-L-tyrosine + H2O (RHEA:41432)
Cofactors recorded on its proteins: heme c (1)
Pathways recorded on its proteins:
- Antibiotic biosynthesis (1)

Swiss-Prot proteins (1 in 1 organisms):
- Streptomyces lavendulae: sfmD (B0CN28)

This is EC 1.11.2.5, 3-methyl-L-tyrosine peroxygenase.
Other names: 3-methyl-L-tyrosine peroxidase; 3-methyltyrosine peroxidase
Class: Oxidoreductases (EC 1.-.-.-) > Acting on a peroxide as acceptor (EC 1.11.-.-) > With H2O2 as acceptor, one oxygen atom of which is incorporated into the product (EC 1.11.2.-)
Comments:
- The heme-containing peroxygenase from the bacterium Streptomyces lavendulae is involved in biosynthesis of saframycin A, a potent antitumor antibiotic that belongs to the tetrahydroisoquinoline family.
